COL4A3BP, collagen, type IV, alpha 3 (Goodpasture antigen) binding protein (Macaca mulatta)
============================================================

Lipid-related gene in the LIPID MAPS Proteome Database (LMP013933). Gene ID 705834.

Alternate names: collagen, type IV, alpha 3 (Goodpasture antigen) binding protein; alpha 3 type IV collagen binding protein;
Map Location: chromosome:6